Organism: Streptococcus pyogenes MGAS2096
EC: 5.3.1.26
Domains: LacAB_rpiB (PF02502)

## Pathways
D-galactose 6-phosphate degradation; Galactose metabolism (map00052)

## Gene Ontology
Biological process: galactose catabolic process; lactose catabolic process via tagatose-6-phosphate
Molecular function: galactose-6-phosphate isomerase activity

## References
PMID 16636287

Protein: Galactose-6-phosphate isomerase subunit LacB (gene LACB, UniProt Q1J9U7, HMDBP12424)